Organism: Homo sapiens
Source: PhosphoSitePlus regulatory sites

Modified sites with a known effect (3):
- Y407 phosphorylation: WRVQTLAyLPQEDWA | process: apoptosis, inhibited; cell growth, altered | other binding: DNA (induced) | note: required for IL9-induced binding to GRR oligonucleotide complex containing activated STAT1-alpha, STAT3 and STAT5. | PMID 8756628
- S518 phosphorylation: SVLSKARsWTF____ | function: molecular association, regulation | protein binding: 14-3-3 zeta (induced) | PMID 10642536
- T520 phosphorylation: LSKARSWtF______ | function: molecular association, regulation | protein binding: 14-3-3 zeta (induced) | PMID 10642536

Protein: IL9R (interleukin 9 receptor)
Protein type: Membrane protein, integral; Receptor, cytokine
UniProt: Q01113
